MNXR100184: Hydrolysis of glucomannan (extracellular)

Reaction: 150 Glucomannan (n=4 repeat units, glc beta-1,4 man) (MNXM146569) = Glucomannan (n=600 repeat units, glc beta-1,4 man) (MNXM147115) + 149 H2O (WATER)
Not balanced or not checked.

The same reaction in each source database:
- BiGG GLCMAN600a_e (Hydrolysis of glucomannan (extracellular)): 150 Glucomannan (n=4 repeat units, glc beta-1,4 man) = 149 H2O H2O + Glucomannan (n=600 repeat units, glc beta-1,4 man)
